OR5AK3P (Homo sapiens): relations recorded in Comparative Toxicogenomics Database

OR5AK3P is affected by cadmium atom [PMID 24376830].